Pathway figure: Ginsenoside Rg3 ameliorates myocardial glucose metabolism and insulin resistance via activating the AMPK signaling pathway
Paper: Ginsenoside Rg3 ameliorates myocardial glucose metabolism and insulin resistance via activating the AMPK signaling pathway. Jingyu Ni, et al. J Ginseng Res. 2022 Mar;46(2):235-247. PMC9058838, F4
Text mining of the figure suggests these Homo sapiens genes: PYGM, HK2, PGM1, GPI, GPT2, ALDOA, GAPDH, PGK1, PGAM1, ENO1, PCK1, PKM, AGXT, ADSL, CHAT, CHKB, CHPT1, CAD, ACHE, PLD1, ASS1, ASL, CDS2, CRLS1, GLS, GLUL, LPCAT1, CPS1, LCLAT1
Text mining of the figure suggests these Mus musculus genes: Pygm, Hk2, Pgm1, Gpt2, Aldoa, Gapdh, Pgk1, Pgam1, Eno1, Pck1, Pkm, Agxt, Adsl, Chat, Chkb, Chpt1, Cad, Ache, Pld1, Ass1, Asl, Cds2, Crls1, Gls, Glul, Lpcat1, Cps1, Lclat1

Caption: Fusion of proteomics and metabolomics data showed that ginsenoside Rg3 had a moderating effect on glycolysis/gluconeogenesis. (A)Glycolysis/gluconeogenesis. (B)Glycerophospholipid metabolism. (C) Alanine, aspartate and glutamate metabolism.
